Organism: Shewanella sp. (strain ANA-3)

Sub-pathway: pyridoxal 5'-phosphate from pyridoxamine 5'-phosphate
Step 1 of 1: Pyridoxine/pyridoxamine 5'-phosphate oxidase, gene pdxH (Shewana3_1626), UniProt A0KVP0, EC 1.4.3.5
  pyridoxamine 5'-phosphate + O2 + H2O = pyridoxal 5'-phosphate + H2O2 + NH4(+) [RHEA:15817]
  pyridoxine 5'-phosphate + O2 = pyridoxal 5'-phosphate + H2O2 [RHEA:15149]
  Cofactors: FMN
  Function: Catalyzes the oxidation of either pyridoxine 5'-phosphate (PNP) or pyridoxamine 5'-phosphate (PMP) into pyridoxal 5'-phosphate (PLP).
  Evidence for the pathway: by sequence model

Sub-pathway: pyridoxal 5'-phosphate from pyridoxine 5'-phosphate
Step 1 of 1: Pyridoxine/pyridoxamine 5'-phosphate oxidase, gene pdxH (Shewana3_1626), UniProt A0KVP0, EC 1.4.3.5
  pyridoxamine 5'-phosphate + O2 + H2O = pyridoxal 5'-phosphate + H2O2 + NH4(+) [RHEA:15817]
  pyridoxine 5'-phosphate + O2 = pyridoxal 5'-phosphate + H2O2 [RHEA:15149]
  Cofactors: FMN
  Function: Catalyzes the oxidation of either pyridoxine 5'-phosphate (PNP) or pyridoxamine 5'-phosphate (PMP) into pyridoxal 5'-phosphate (PLP).
  Evidence for the pathway: by sequence model

Pathway: pyridoxal 5'-phosphate salvage (cofactor metabolism) in Shewanella sp. (strain ANA-3).
